# Globoside Gb4Cer (d18:1(4E))

SwissLipids class SLM:000001011.
Synonyms: Gb4 Globotetraosyl ceramide (d18:1(4E))
Parent class: Globoside Gb4Cer
Formula: C45H79N2O23R
SMILES: CCCCCCCCCCCCCC=C[C@@H](O)[C@H](CO[C@@H]1O[C@H](CO)[C@@H](O[C@@H]2O[C@H](CO)[C@H](O[C@H]3O[C@H](CO)[C@H](O)[C@H](O[C@@H]4O[C@H](CO)[C@H](O)[C@H](O)[C@H]4NC(C)=O)[C@H]3O)[C@H](O)[C@H]2O)[C@H](O)[C@H]1O)NC([*])=O
ChEBI: CHEBI:18259
Lipid structures in the class: 85
PMIDs: 10837462, 10854428, 10993897